# Ets2 (Ets proto-oncogene 2, transcription factor)

Organism: Mus musculus
Source: TRRUST v2
Content: regulatory links found by sentence-based text mining and checked by hand

Activated targets (18):
- Bcl2l1 (BCL2-like 1): PMID 19179380, 11278399
- Cd4 (CD4 antigen): PMID 8356078
- Cdkn2a (cyclin dependent kinase inhibitor 2A): PMID 11234019
- Csf1r (colony stimulating factor 1 receptor): PMID 7964503, 9506963
- Csf3r (colony stimulating factor 3 receptor): PMID 7964503
- Erg (ETS transcription factor): PMID 7731694
- Fli1 (Fli1 proto-oncogene, ETS transcription factor): PMID 19829305
- Hmox1 (heme oxygenase 1): PMID 15590657
- Hmox2 (heme oxygenase 2): PMID 15590657
- Ifne (interferon epsilon): PMID 15217985
- Krt8 (keratin 8): PMID 7510396
- Mdm2 (MDM2 proto-oncogene): PMID 12750288
- Mir126a (microRNA 126a): PMID 20671229
- Nab2 (Ngfi-A binding protein 2): PMID 18096076
- Nos2 (nitric oxide synthase 2, inducible): PMID 12896968
- Pcyt1a (phosphate cytidylyltransferase 1, choline, alpha isoform): PMID 19168148
- Stab1 (stabilin 1): PMID 22334667
- Tlr13 (toll-like receptor 13): PMID 19487701

Targets, direction not stated (8):
- Dusp6 (dual specificity phosphatase 6): PMID 18321244
- Egr1 (early growth response 1): PMID 9207063
- Etv4 (ets variant 4): PMID 7760840
- Flt4 (FMS-like tyrosine kinase 4): PMID 21807940
- Jun (Jun proto-oncogene, AP-1 transcription factor subunit): PMID 7760840
- Kit (Kit proto-oncogene receptor tyrosine kinase): PMID 9490676
- Setdb1 (SET domain, bifurcated 1): PMID 18319327
- Sh2d1a (SH2 domain containing 1A): PMID 15459902
